# FOXP3 (forkhead box P3)

Organism: Homo sapiens
Source: CollecTRI2
Regulator class: DNA-binding transcription factor
Content: signed links from curated resources and from text mining of abstracts (ExTRI2); counts in brackets are statements of an increase or a decrease

Activated targets (153):
- CXCL8: ExTRI2 (3 up, 1 down); PMID 27622054, 17804750, 21268001
- BATF: ExTRI2 (2 up, 0 down); PMID 28778586, 28813651, 37066370
- PDCD4 (programmed cell death 4): ExTRI2 (2 up, 0 down); PMID 33101486
- TIMP1 (TIMP metallopeptidase inhibitor 1): ExTRI2 (2 up, 0 down); PMID 28811075, 37818371, 28765154
- JAM3 (junctional adhesion molecule 3): ExTRI2; PMID 19204148
- EOMES: ExTRI2; PMID 27324129
- ACTA2: ExTRI2; PMID 37818371
- TGFB1: ExTRI2, IntAct, CytReg (21 up, 3 down); PMID 19797626, 27861999, 21547596, 31811667, 33364577, 36341394, 26264613, 30997942 and 20 more
- LATS2 (large tumor suppressor kinase 2): ExTRI2, NTNU Curated (7 up, 0 down); PMID 21278236
- SNAP29: ExTRI2; PMID 33237393
- CCL22 (C-C motif chemokine ligand 22): ExTRI2 (2 up, 0 down); PMID 21704832, 32709481
- CXCR1: ExTRI2; PMID 21048114
- ECM1: ExTRI2; PMID 16772372
- GINS1: ExTRI2; PMID 33972684
- PDZK1IP1: ExTRI2 (2 up, 0 down); PMID 37403034
- COL1A1 (collagen type I alpha 1 chain): ExTRI2; PMID 37818371
- WFDC21P: ExTRI2; PMID 34601496
- MMP2: ExTRI2, GEREDB, NTNU Curated (3 up, 3 down); PMID 19628330, 25623530, 37818371, 35732605, 34335900
- IL1R2: ExTRI2 (3 up, 0 down); PMID 33507149, 20066156
- SWAP70: ExTRI2; PMID 35359955
- HAVCR2 (hepatitis A virus cellular receptor 2): ExTRI2 (2 up, 0 down); PMID 36009853, 24333756, 30243071
- RAG1: ExTRI2; PMID 31177451
- CTLA4: ExTRI2, NTNU Curated (23 up, 11 down); PMID 21654845, 17028180, 18599122, 31125332, 25096571, 34377128, 36009853, 29991564 and 36 more
- HES1: ExTRI2; PMID 30103821
- CSF2RB: ExTRI2; PMID 36532080
- SNCA: ExTRI2; PMID 25480168
- CCR8: ExTRI2; PMID 37935468
- SLAMF1: ExTRI2; PMID 30545927, 31659245, 25920347
- NLRP1 (NLR family pyrin domain containing 1): ExTRI2; PMID 31754335
- SELL: ExTRI2 (2 up, 1 down); PMID 25070242, 26693907, 21195472
- CXCL11: ExTRI2; PMID 31316604
- DKK1: ExTRI2; PMID 28556921
- PARP1: ExTRI2 (2 up, 0 down); PMID 23201402
- ADIPOR1: ExTRI2; PMID 33256137
- TLR10: ExTRI2, TRRUST, NTNU Curated; PMID 17641056
- TNFRSF4: ExTRI2 (4 up, 0 down); PMID 24634496, 35626661, 22147766, 20181891
- CCR5: ExTRI2 (4 up, 1 down); PMID 37314412, 18092263, 17324406, 28124031
- VEGFA: ExTRI2, NTNU Curated (5 up, 6 down); PMID 24155921, 29970908, 27557492, 34335900, 33394094, 29241196
- TNFRSF18 (TNF receptor superfamily member 18): ExTRI2, GEREDB, NTNU Curated (10 up, 1 down); PMID 20113470, 15343196, 17028180, 18832697, 24634496, 25096571, 20945034, 20429413 and 8 more
- CXCL12: ExTRI2; PMID 31316604
- CDKN1B: ExTRI2 (2 up, 0 down); PMID 31685437, 18008005
- LINC00880: ExTRI2; PMID 37620336
- IKZF2: ExTRI2, IntAct (9 up, 2 down); PMID 19797626, 23409157, 25733061, 22198953, 32655569, 26307665, 31974056, 22827571 and 4 more
- LINC00885: ExTRI2 (2 up, 0 down); PMID 33880574
- LGALS3: ExTRI2 (2 up, 0 down); PMID 16702978
- CCL15: ExTRI2; PMID 32709481
- SOCS2: ExTRI2; PMID 22544931
- NFE2L2: ExTRI2 (2 up, 0 down); PMID 31840803
- UBE2I (ubiquitin conjugating enzyme E2 I): ExTRI2 (4 up, 0 down); PMID 30011797
- LGALS1: ExTRI2; PMID 22569001
- CPAP: ExTRI2; PMID 21124798
- GPR83: ExTRI2 (4 up, 0 down); PMID 30340784, 16785516, 22544931, 16772372, 18479351
- ENTPD1: ExTRI2 (6 up, 1 down); PMID 17449799, 35967422, 20546740, 26332314, 25284153, 36788428
- CD274: ExTRI2, SIGNOR (3 up, 0 down); PMID 38339310, 21547596, 32300119, 29872566, 29163797
- IL12RB1: ExTRI2; PMID 37202206
- ABCB1: ExTRI2 (2 up, 0 down); PMID 22961482, 34531456
- LINC01232: ExTRI2; PMID 35026283
- FGL2: ExTRI2; PMID 26515143, 24146739
- CD247 (CD247 molecule): ExTRI2; PMID 22732595
- BCL6: ExTRI2; PMID 35247545, 36754569
- KATNB1: ExTRI2; PMID 27194786
- VIM: ExTRI2 (2 up, 1 down); PMID 28716029, 29963231, 34335900, 31364113
- CDKN1A (cyclin dependent kinase inhibitor 1A): ExTRI2, TRRUST (7 up, 0 down); PMID 19276356, 24870556, 23178569, 25109285, 23888189, 27238838
- TSHB: ExTRI2; PMID 22357547
- NGFR: ExTRI2; PMID 35117449
- CASP9: ExTRI2, NTNU Curated (3 up, 0 down); PMID 23201402
- IDO1: ExTRI2 (3 up, 0 down); PMID 17868070, 20437560, 19941414
- GNRHR: ExTRI2; PMID 34132158
- ALDH1A2: ExTRI2; PMID 33364577
- TGFB3: ExTRI2; PMID 35739197
- MIR183: ExTRI2 (3 up, 0 down); PMID 22705645, 27307158, 28867437
- NOTCH1: ExTRI2 (4 up, 0 down); PMID 30103821, 31275431, 34335900
- CCR9: ExTRI2; PMID 35967314
- CCL5: ExTRI2, SIGNOR (5 up, 0 down); PMID 38339310, 27991933, 32300119
- IRF8: ExTRI2; PMID 26166768
- MIR150: ExTRI2; PMID 33723215
- CDH2: ExTRI2 (2 up, 0 down); PMID 27862679, 28716029, 34335900
- IL2RB: ExTRI2; PMID 20689592
- PGP: ExTRI2 (2 up, 0 down); PMID 22961482
- CCR6: ExTRI2; PMID 26466322
- KDR (kinase insert domain receptor): ExTRI2 (2 up, 0 down); PMID 19902430
- CD83: ExTRI2; PMID 25997495
- LAG3: ExTRI2; PMID 36009853, 21241316, 28434981
- CD4: ExTRI2; PMID 22732595
- SMARCE1: ExTRI2 (3 up, 0 down); PMID 36173464
- IL1R1: ExTRI2; PMID 20066156
- GNRH1: ExTRI2; PMID 22357547
- CCR4 (C-C motif chemokine receptor 4): ExTRI2, TRRUST, DoRothEA_A (9 up, 0 down); PMID 21036387, 20554955, 35222362, 23169781, 34588217, 18092263
- NRP1 (neuropilin 1): ExTRI2 (4 up, 0 down); PMID 34341169, 37808764, 38035105, 30367168, 23045606
- CREM: ExTRI2, GEREDB (4 up, 0 down); PMID 17372992
- CD69: ExTRI2 (3 up, 0 down); PMID 10072494, 26352149
- IL4: ExTRI2, GEREDB, NTNU Curated (4 up, 6 down); PMID 18395799, 19775525, 18374871, 20573297, 36719036, 31802539, 18617425, 29910670 and 2 more
- GZMB: ExTRI2 (2 up, 1 down); PMID 24475019, 25070242, 22544931
- MEOX1: ExTRI2; PMID 37559728
- MNDA: ExTRI2; PMID 20200542
- EGFR: ExTRI2; PMID 26381169
- CFLAR: ExTRI2; PMID 28052242
- CD276 (CD276 molecule): ExTRI2 (2 up, 0 down); PMID 31440091
- NCAM1: ExTRI2; PMID 34708902
- CCND1: ExTRI2 (4 up, 0 down); PMID 26676638, 25312920, 28716029
- HLA-G: ExTRI2; PMID 24453244
- FSTL1: ExTRI2 (2 up, 0 down); PMID 30378283
- ITGAE: ExTRI2 (2 up, 1 down); PMID 23126599, 19553521, 17563918, 28290453, 30018045
- CDKN2A: ExTRI2; PMID 26464616
- ACKR3: ExTRI2; PMID 31316604
- TBX21 (T-box transcription factor 21): ExTRI2 (2 up, 1 down); PMID 19412181, 22287403, 27324129, 34518282
- SQSTM1: ExTRI2; PMID 28405513
- CXCR4: ExTRI2 (2 up, 2 down); PMID 24870556, 31316604, 18092263, 22292042
- FGF7: ExTRI2; PMID 28296468
- ADAM17: ExTRI2 (2 up, 0 down); PMID 22705645
- CAV1: ExTRI2 (4 up, 0 down); PMID 29089565
- AGT: ExTRI2; PMID 31099612
- FCRL3: ExTRI2; PMID 19494275
- BAX: ExTRI2 (2 up, 0 down); PMID 25109285, 28867437
- STUB1: ExTRI2; PMID 33209884
- TACSTD2 (tumor associated calcium signal transducer 2): ExTRI2; PMID 22562244
- PDCD1: ExTRI2 (4 up, 0 down); PMID 20200542, 19363449, 18707923, 33524501
- ICOS: ExTRI2 (3 up, 2 down); PMID 35387780, 35760518, 20624644, 28290453, 20207847, 27756099, 22227569
- EXO1: ExTRI2; PMID 32626539
- METTL14: ExTRI2; PMID 36341394
- HMOX1: ExTRI2, GEREDB, NTNU Curated (8 up, 1 down); PMID 15652505, 35085518, 28521455, 19797297, 17082514
- BMPR1A: ExTRI2; PMID 35418975
- MMP9: ExTRI2, NTNU Curated (6 up, 7 down); PMID 24155921, 32566619, 28716029, 29241196, 25623530, 37818371, 35732605, 34335900
- PLN: ExTRI2; PMID 32741881
- INSR: ExTRI2; PMID 29890552
- SNAI2 (snail family transcriptional repressor 2): ExTRI2; PMID 28716029
- LCK: ExTRI2; PMID 31704808
- DAB2: ExTRI2, NTNU Curated; PMID 19767570, 25949867
- IL2RA: ExTRI2, TRRUST, NTNU Curated, DoRothEA_A (26 up, 4 down); PMID 21036387, 18606654, 17028180, 23144749, 15466453, 20554955, 31832140, 25096571 and 19 more
- TNFRSF14 (TNF receptor superfamily member 14): ExTRI2 (2 up, 0 down); PMID 24956596, 18453584
- PJA1: ExTRI2; PMID 23688634
- BCL2: ExTRI2 (4 up, 1 down); PMID 23884888, 29904934, 21256088, 26507707, 28124031
- CMTM7 (CKLF like MARVEL transmembrane domain containing 7): ExTRI2; PMID 16772372
- CD48: ExTRI2; PMID 31659245
- CCL8: ExTRI2; PMID 32709481
- LINC00520: ExTRI2; PMID 34496829
- FCGR3A: GEREDB; PMID 19494275
- PKM (pyruvate kinase M1/2): ExTRI2 (2 up, 0 down); PMID 36185217
- PIM2: ExTRI2, GEREDB (2 up, 0 down); PMID 18424697
- SNAI1: ExTRI2; PMID 28716029
- CTNNB1: ExTRI2; PMID 29740487, 30127942
- LIF: ExTRI2, NTNU Curated (2 up, 0 down); PMID 17632414
- IL4R: ExTRI2; PMID 35626661
- RELA: ExTRI2; PMID 25312920
- NCAPH: ExTRI2; PMID 36642844
- LRRC32 (leucine rich repeat containing 32): ExTRI2 (3 up, 1 down); PMID 18628982, 19453521, 26584734, 24476360, 28290453
- CXCR5: ExTRI2; PMID 27622054
- IL10: ExTRI2, TRRUST, SIGNOR, CytReg, GEREDB, NTNU Curated (28 up, 10 down); PMID 24315995, 19775525, 18374871, 20573297, 23644754, 24905385, 33364577, 36341394 and 34 more
- STAT6: ExTRI2; PMID 37073709
- LILRB2: ExTRI2 (4 up, 1 down); PMID 18089323, 15589736
- HLA-E (major histocompatibility complex, class I, E): NTNU Curated (1 up, 1 down); PMID 24523508
- NEU3: ExTRI2; PMID 29271120
- GPR15: ExTRI2 (2 up, 0 down); PMID 32532834, 25531831

Repressed targets (100):
- AKT1 (AKT serine/threonine kinase 1): ExTRI2 (1 up, 2 down); PMID 30213730, 25492937
- ARHGAP15 (Rho GTPase activating protein 15): ExTRI2 (1 up, 1 down); PMID 27862679
- ATF3 (activating transcription factor 3): ExTRI2 (2 up, 4 down); PMID 34768829
- BCL2L1 (BCL2 like 1): ExTRI2; PMID 22053866
- BCL2L11 (BCL2 like 11): ExTRI2; PMID 27976725, 23896866
- BIRC2 (baculoviral IAP repeat containing 2): ExTRI2; PMID 23201402
- BIRC3 (baculoviral IAP repeat containing 3): NTNU Curated; PMID 23201402
- BRCA1 (BRCA1 DNA repair associated): ExTRI2, TRRUST, NTNU Curated (0 up, 7 down); PMID 23319807, 28562349
- BTRC (beta-transducin repeat containing E3 ubiquitin protein ligase): ExTRI2; PMID 27307158
- CASP3 (caspase 3): ExTRI2, NTNU Curated (3 up, 1 down); PMID 23201402, 25312920
- CCAR2 (cell cycle and apoptosis regulator 2): ExTRI2; PMID 31652947
- CCL2 (C-C motif chemokine ligand 2): ExTRI2; PMID 28469165
- CD40LG (CD40 ligand): ExTRI2 (5 up, 3 down); PMID 26324768, 12874208, 21496498, 19661482, 36653901
- CD44 (CD44 molecule (IN blood group)): ExTRI2 (0 up, 4 down); PMID 25683728
- CD80 (CD80 molecule): ExTRI2 (1 up, 1 down); PMID 10072494, 18315923
- CD86 (CD86 molecule): ExTRI2 (1 up, 2 down); PMID 10072494, 18315923, 21435448
- CDH1 (cadherin 1): ExTRI2 (0 up, 3 down); PMID 32960383, 27862679, 28716029, 29963231, 34335900, 31364113
- CERS6 (ceramide synthase 6): ExTRI2 (2 up, 1 down); PMID 34343636
- CHGA (chromogranin A): ExTRI2; PMID 22357547
- CKAP2L (cytoskeleton associated protein 2L): ExTRI2 (0 up, 2 down); PMID 35065924
- CXCL10 (C-X-C motif chemokine ligand 10): ExTRI2; PMID 20544860
- CXCL13 (C-X-C motif chemokine ligand 13): ExTRI2; PMID 26541894
- ERBB2 (erb-b2 receptor tyrosine kinase 2): ExTRI2, TRRUST, NTNU Curated (1 up, 12 down); PMID 17570480, 24870556, 34942100, 17604714, 20075077, 18008005, 27633092, 18626575 and 2 more
- EZH2 (enhancer of zeste 2 polycomb repressive complex 2 subunit): ExTRI2 (0 up, 2 down); PMID 23688634
- F8 (coagulation factor VIII): ExTRI2; PMID 32987195
- FASLG (Fas ligand): ExTRI2, NTNU Curated (1 up, 8 down); PMID 21746966, 18056343, 24761872
- FGF9 (fibroblast growth factor 9): ExTRI2 (0 up, 2 down); PMID 24904415
- FN1 (fibronectin 1): ExTRI2; PMID 31802539
- GATA3 (GATA binding protein 3): ExTRI2, GEREDB (4 up, 3 down); PMID 20944002, 36719036, 22287403, 30291167, 27643438, 22210907, 35922425
- GJA1 (gap junction protein alpha 1): ExTRI2; PMID 26735887
- HDAC9 (histone deacetylase 9): ExTRI2; PMID 21974802
- HLA-DRB4 (major histocompatibility complex, class II, DR beta 4): ExTRI2 (0 up, 2 down); PMID 31864387
- HNF4A (hepatocyte nuclear factor 4 alpha): ExTRI2; PMID 35411233
- IFI16 (interferon gamma inducible protein 16): GEREDB; PMID 20200542
- IFNG (interferon gamma): ExTRI2, IntAct, CytReg, GEREDB, NTNU Curated (11 up, 18 down); PMID 23543754, 17028180, 20308632, 19877017, 17377532, 22053866, 28469791, 25044110 and 26 more
- IGF1R (insulin like growth factor 1 receptor): ExTRI2; PMID 28724578
- IGF2R (insulin like growth factor 2 receptor): ExTRI2; PMID 28724578
- IGHE (immunoglobulin heavy constant epsilon): ExTRI2; PMID 20421479
- IL13 (interleukin 13): ExTRI2 (0 up, 2 down); PMID 36719036, 22210907
- IL17A (interleukin 17A): ExTRI2, CytReg, GEREDB, NTNU Curated (9 up, 20 down); PMID 18434325, 20221429, 19088203, 19877017, 23409930, 19448538, 26324768, 22736020 and 20 more
- IL17F (interleukin 17F): ExTRI2; PMID 25416630
- IL17RA (interleukin 17 receptor A): ExTRI2; PMID 25416630
- IL1B (interleukin 1 beta): ExTRI2 (0 up, 2 down); PMID 17114489, 28469165
- IL2 (interleukin 2): ExTRI2, TRRUST, IntAct, CytReg, NTNU Curated, DoRothEA_A (17 up, 47 down); PMID 18324310, 25567984, 11483607, 23954131, 16873067, 23275607, 17922010, 17028180 and 37 more
- IL21 (interleukin 21): ExTRI2; PMID 20042469
- IL22 (interleukin 22): ExTRI2, CytReg (1 up, 4 down); PMID 23244505, 25194055
- IL5 (interleukin 5): ExTRI2 (0 up, 2 down); PMID 36719036, 22210907
- IL6 (interleukin 6): ExTRI2, IntAct, CytReg (0 up, 4 down); PMID 19797626, 24315995, 17804750, 26059660
- IL6R (interleukin 6 receptor): ExTRI2 (1 up, 1 down); PMID 22977658, 25491772
- IL7R (interleukin 7 receptor): ExTRI2 (2 up, 5 down); PMID 17329235, 26965634, 23257455, 19384166, 19292855, 36653901, 22471284
- IL9 (interleukin 9): ExTRI2, IntAct, CytReg (2 up, 2 down); PMID 26365427, 30761137, 23254356
- IRAK1 (interleukin 1 receptor associated kinase 1): ExTRI2 (0 up, 2 down); PMID 25712342, 25712341
- LAPTM5 (lysosomal protein transmembrane 5): ExTRI2 (0 up, 2 down); PMID 36799186
- LILRB4 (leukocyte immunoglobulin like receptor B4): ExTRI2 (3 up, 2 down); PMID 18089323, 15589736, 21168732
- MCL1 (MCL1 apoptosis regulator, BCL2 family member): ExTRI2; PMID 30213730
- MIR199A2 (microRNA 199a-2): ExTRI2 (0 up, 3 down); PMID 31754335
- MPO (myeloperoxidase): ExTRI2 (0 up, 2 down); PMID 32842201, 35468610
- MRC1 (mannose receptor C-type 1): ExTRI2; PMID 35922425
- MTA1 (metastasis associated 1): ExTRI2 (0 up, 3 down); PMID 34307133
- MYC (MYC proto-oncogene, bHLH transcription factor): ExTRI2 (1 up, 10 down); PMID 30378283, 24870556, 28716029, 33116119, 19800578, 23888189, 30733194, 28416194
- NFATC1 (nuclear factor of activated T cells 1): ExTRI2, GEREDB, NTNU Curated (0 up, 6 down); PMID 19564342
- NOS2 (nitric oxide synthase 2): ExTRI2; PMID 29124314
- NT5E (5'-nucleotidase ecto): ExTRI2 (1 up, 3 down); PMID 26251265, 33555624, 25691808, 25284153, 23749427
- PLAU (plasminogen activator, urokinase): ExTRI2, GEREDB (0 up, 2 down); PMID 19628330
- PPARG (peroxisome proliferator activated receptor gamma): ExTRI2; PMID 25312920
- PRAMEF2 (PRAME family member 2): ExTRI2; PMID 34593639
- PRL (prolactin): ExTRI2; PMID 22357547
- PTGS2 (prostaglandin-endoperoxide synthase 2): ExTRI2, NTNU Curated (1 up, 5 down); PMID 16785520, 24308961, 31062086
- RAC1 (Rac family small GTPase 1): ExTRI2 (0 up, 2 down); PMID 27862679
- RN7SL1 (RNA component of signal recognition particle 7SL1): ExTRI2 (0 up, 4 down); PMID 26718402
- RORA (RAR related orphan receptor A): ExTRI2; PMID 18354202
- RORC (RAR related orphan receptor C): ExTRI2; PMID 20079789
- RSPO3 (R-spondin 3): ExTRI2; PMID 26735887
- RUNX1 (RUNX family transcription factor 1): ExTRI2 (1 up, 1 down); PMID 37636994, 26735887
- RYR2 (ryanodine receptor 2): ExTRI2 (0 up, 3 down); PMID 38099494, 38099491
- SATB1 (SATB homeobox 1): ExTRI2, TRRUST (0 up, 3 down); PMID 21743493, 22998183
- SCP2 (sterol carrier protein 2): ExTRI2 (0 up, 3 down); PMID 34541823
- SH2D1A (SH2 domain containing 1A): ExTRI2 (0 up, 3 down); PMID 29454648, 31659245
- SKP2 (S-phase kinase associated protein 2): ExTRI2, NTNU Curated (0 up, 16 down); PMID 18008005, 24155921, 24870556, 20075077, 27633092
- SLC2A1 (solute carrier family 2 member 1): ExTRI2 (0 up, 2 down); PMID 25492937
- SLC5A5 (solute carrier family 5 member 5): ExTRI2 (0 up, 5 down); PMID 26264613
- SMAD7 (SMAD family member 7): ExTRI2 (0 up, 2 down); PMID 15100250
- SOCS1 (suppressor of cytokine signaling 1): ExTRI2 (0 up, 2 down); PMID 19144316
- SOCS3 (suppressor of cytokine signaling 3): ExTRI2, GEREDB, NTNU Curated (1 up, 4 down); PMID 17632414, 19380384
- TCF7 (transcription factor 7): ExTRI2 (0 up, 3 down); PMID 26324778, 33207211, 30837262, 33176163
- TFPI (tissue factor pathway inhibitor): ExTRI2 (0 up, 3 down); PMID 30861202
- TGFBR3 (transforming growth factor beta receptor 3): ExTRI2; PMID 29050936
- TNF (tumor necrosis factor): ExTRI2 (1 up, 2 down); PMID 17114489, 37818371, 28469165
- TNFRSF10B (TNF receptor superfamily member 10b): ExTRI2 (0 up, 2 down); PMID 31864387
- TNFRSF1B (TNF receptor superfamily member 1B): ExTRI2 (2 up, 2 down); PMID 31832140, 36009853, 36319063, 27601345, 33513343, 34214829
- TNFRSF8 (TNF receptor superfamily member 8): ExTRI2; PMID 20511710
- TNFRSF9 (TNF receptor superfamily member 9): ExTRI2; PMID 35387780
- TNFSF11 (TNF superfamily member 11): ExTRI2; PMID 17355249, 34343136
- TP53 (tumor protein p53): ExTRI2 (0 up, 4 down); PMID 31904151, 25544504, 29512700, 31659245
- TRAF6 (TNF receptor associated factor 6): ExTRI2 (0 up, 3 down); PMID 30125971, 25712342, 25712341
- USP21 (ubiquitin specific peptidase 21): ExTRI2, TRRUST, NTNU Curated (5 up, 1 down); PMID 23395819, 35817479
- VWF (von Willebrand factor): ExTRI2; PMID 27557492
- YAP1 (Yes1 associated transcriptional regulator): ExTRI2; PMID 21278236
- ZAP70 (zeta chain of T cell receptor associated protein kinase 70): ExTRI2 (1 up, 1 down); PMID 36454183, 31704808
- ZEB2 (zinc finger E-box binding homeobox 2): ExTRI2 (0 up, 4 down); PMID 31364113, 29963231

Targets with no sign in the literature, given a positive sign by the database's default rules (56):
- ITGB8 (integrin subunit beta 8): ExTRI2; PMID 27078110, 28290453
- MIR200C (microRNA 200c): ExTRI2; PMID 28637482
- MARCHF7 (membrane associated ring-CH-type finger 7): NTNU Curated; PMID 17632414
- ZEB1 (zinc finger E-box binding homeobox 1): ExTRI2; PMID 29963231
- IGSF3 (immunoglobulin superfamily member 3): IntAct; PMID 25567984
- SPATA2 (spermatogenesis associated 2): ExTRI2; PMID 36009853
- CBLB (Cbl proto-oncogene B): ExTRI2; PMID 16945588
- IL33R (interleukin 33 receptor): ExTRI2; PMID 28290453, 28196763
- PRSS33 (serine protease 33): ExTRI2; PMID 26307665
- EGR3 (early growth response 3): ExTRI2; PMID 16945588
- CD79A (CD79a molecule): ExTRI2; PMID 25017466
- PTPN22 (protein tyrosine phosphatase non-receptor type 22): ExTRI2, IntAct; PMID 25567984, 19714314
- RMRP (RNA component of mitochondrial RNA processing endoribonuclease): ExTRI2; PMID 35860502
- CLDN4 (claudin 4): ExTRI2; PMID 32960383
- NFKB1 (nuclear factor kappa B subunit 1): IntAct; PMID 25567984
- KRT14 (keratin 14): ExTRI2; PMID 20147963
- ADCY5 (adenylate cyclase 5): ExTRI2; PMID 28811075
- MIR221 (microRNA 221): ExTRI2; PMID 27834806
- TIGIT (T cell immunoreceptor with Ig and ITIM domains): ExTRI2; PMID 36009853, 28290453
- PTPRC (protein tyrosine phosphatase receptor type C): ExTRI2; PMID 28194440
- ZNF205 (zinc finger protein 205): TRRUST; PMID 22306510
- MAFTRR (MAF transcriptional regulator RNA): ExTRI2; PMID 35860502
- CD101 (CD101 molecule): IntAct; PMID 25567984
- APOC3 (apolipoprotein C3): NTNU Curated; PMID 7918435
- ITK (IL2 inducible T cell kinase): ExTRI2; PMID 19714314
- KLF2 (KLF transcription factor 2): ExTRI2; PMID 22178876
- GLP1R (glucagon like peptide 1 receptor): ExTRI2; PMID 36010663
- CD8A (CD8 subunit alpha): ExTRI2; PMID 25548225
- MIR142 (microRNA 142): ExTRI2; PMID 30741720
- PRDM1 (PR/SET domain 1): ExTRI2; PMID 30837262
- PGLYRP1 (peptidoglycan recognition protein 1): ExTRI2; PMID 28290453
- EGR2 (early growth response 2): ExTRI2; PMID 16945588
- MIR141 (microRNA 141): ExTRI2; PMID 28637482
- IFNG-AS1 (IFNG regulatory antisense RNA 1): ExTRI2; PMID 35860502
- ID3 (inhibitor of DNA binding 3): ExTRI2; PMID 35247545
- EBI3 (Epstein-Barr virus induced 3): ExTRI2; PMID 18033300, 23562195
- TEAD1 (TEA domain transcription factor 1): ExTRI2; PMID 28504697
- TAL1 (TAL bHLH transcription factor 1, erythroid differentiation factor): ExTRI2; PMID 26686090, 27574108
- C5AR1 (complement C5a receptor 1): ExTRI2; PMID 29437833
- MIR222 (microRNA 222): ExTRI2; PMID 27834806
- IL12RB2 (interleukin 12 receptor subunit beta 2): ExTRI2; PMID 18599122
- NPR1 (natriuretic peptide receptor 1): IntAct; PMID 25567984
- CREB1 (cAMP responsive element binding protein 1): ExTRI2; PMID 16652169
- APOA2 (apolipoprotein A2): ExTRI2, NTNU Curated; PMID 7918435, 8369280
- TLR4 (toll like receptor 4): ExTRI2; PMID 28386044
- ITCH (itchy E3 ubiquitin protein ligase): ExTRI2; PMID 16945588
- EIF4E (eukaryotic translation initiation factor 4E): ExTRI2; PMID 35247545
- MIR532 (microRNA 532): ExTRI2; PMID 27834806
- RNF128 (ring finger protein 128): ExTRI2; PMID 16945588
- IKZF4 (IKAROS family zinc finger 4): ExTRI2; PMID 30837262
- MMP1 (matrix metallopeptidase 1): ExTRI2; PMID 35117200
- PTGDR (prostaglandin D2 receptor): ExTRI2; PMID 35860502
- IZUMO1R (IZUMO1 receptor, JUNO): ExTRI2; PMID 30837262, 28290453
- MIR31 (microRNA 31): GEREDB; PMID 20427269
- UBD (ubiquitin like modifier D): ExTRI2; PMID 16702978
- PITPNA (phosphatidylinositol transfer protein alpha): ExTRI2; PMID 18310063
